MITOCHONDRIAL FUNCTION IN HYPOXIC ISCHEMIC INJURY AND INFLUENCE OF AGING
MITOCHONDRIAL FUNCTION IN HYPOXIC ISCHEMIC INJURY AND INFLUENCE OF AGING. P. Benson Ham, et al. Prog Neurobiol. ;157:92-116. PMC5161736, F2

Resveratrol has been demonstrated to be an allosteric activator of SIRT1. (Price et al, 2013). Resveratrol may also act through phosphodiesterase (PDE) leading to AMPK activation, increased NAD+ and phosphorylation of Pgc-1α (). SIRT1 deacetylates Pgc-1α. Phosphorylated and deacetylated Pgc-1α augments mitochondrial biogenesis and function. The pathway of action of resveratrol has been suggested to be dose-dependent (Price et al, 2013). Among other functions of SIRT1 include deacetylation and inactivation of Nfkb and p53. P= phosphate group, Ac= acetyl group.
